Ep300 (MGI:MGI:1276116)
GO-CAM causal activity model. Organism: Mus musculus.

Annotated activities:
- Ep300 has DNA binding [PMID 15601870]
- Ep300 has RNA polymerase II-specific DNA-binding transcription factor binding; input Mtf1 [PMID 18605988]
- Ep300 has acetyltransferase activity; input Tbx5 [PMID 24565863]
- Ep300 has chromatin DNA binding [PMID 18458156]
- Ep300 has chromatin binding; input Pck1 [PMID 22780989]
- Ep300 has chromatin binding [PMID 23752591]
- Ep300 acts causally upstream of or within megakaryocyte development [PMID 18684867]
- Ep300 acts causally upstream of or within positive regulation of DNA-templated transcription [PMID 15100295]
- Ep300 acts causally upstream of or within skeletal muscle tissue development [PMID 14517256]
- Ep300 acts causally upstream of or within positive regulation of protein binding (input Smad3) [PMID 16619037]
- Ep300 acts causally upstream of or within positive regulation of transcription by RNA polymerase II (occurs in endothelial cell; input Sphk1) [PMID 24759103]
- Ep300 acts causally upstream of or within platelet formation [PMID 18684867]
- Ep300 acts causally upstream of or within regulation of transcription by RNA polymerase II [PMID 12464179]
- Ep300 acts causally upstream of or within positive regulation of transcription by RNA polymerase II [PMID 15199055, PMID 16801560]
- Ep300 acts causally upstream of or within somitogenesis [PMID 15937931]
- Ep300 acts causally upstream of or within B cell differentiation [PMID 18684867]
- Ep300 acts causally upstream of or within animal organ morphogenesis [PMID 14517255]
- Ep300 acts causally upstream of or within heart development [PMID 14517255]
- Ep300 acts causally upstream of or within lung development [PMID 14517255]
- Ep300 acts causally upstream of or within obsolete positive regulation of DNA-binding transcription factor activity (input Tbx5) [PMID 24565863]
- Ep300 acts causally upstream of or within positive regulation of gene expression [PMID 22523253]
- Ep300 has p53 binding; input Trp53 [PMID 17591690]
- Ep300 has pre-mRNA intronic binding [PMID 23752591]
- Ep300 has protein binding; input Rela [PMID 11567019]
- Ep300 has protein binding; input Kat2b [PMID 9742083]
- Ep300 has protein binding; input Msx3 [PMID 11115394]
- Ep300 has protein binding; input Kat2a [PMID 9742083]
- Ep300 has protein binding; input Pbxip1 [PMID 30659184]
- Ep300 has protein binding; input Sertad2 [PMID 11331592]
- Ep300 has protein binding; input Nupr1 [PMID 19723804]
- Ep300 has protein binding; input Myb [PMID 18684867]
- Ep300 has protein binding; input Bcl11b [PMID 16809611]
- Ep300 has protein binding; input Sertad1 [PMID 11331592]
- Ep300 has protein binding [PMID 17150957]
- Ep300 has transcription coactivator activity [PMID 11567019]
Other statements:
- Ep300 (part of histone acetyltransferase complex) [PMID 9742083]
- Ep300 (part of protein-containing complex) [PMID 15616592]
- Ep300 (part of transcription regulator complex) [PMID 12464179]